YBL029W (SGD:S000000125)
GO-CAM causal activity model. Organism: Saccharomyces cerevisiae S288C.

Annotated activities:
- YBL029W has no recorded molecular function [GO_REF:0000015]
- YBL029W has no recorded biological process [GO_REF:0000015]
Other statements:
- YBL029W (located in cytoplasm) [PMID 14562095]
- YBL029W (located in nucleus) [PMID 14562095]